6F peptide
Mus musculus, Comparative Toxicogenomics Database, MeSH C000622214

6F peptide results in increased expression of mRNA:
- Dll4, Fgfr2, Hes1, Notch1, Notch3 (PMID 29899427)

6F peptide results in decreased expression of mRNA:
- Cdc25c, H3c13, Pla2g5, Spp1 (PMID 29899427)

6F peptide results in increased expression of protein:
- Dll1, Dll4, Notch1, Notch2 (PMID 29899427)

6F peptide results in decreased expression of protein:
- Cyp1a2, Spp1 (PMID 29899427)

Effects on cell and tissue processes:
- 6F peptide results in decreased lipid oxidation, in Jejunum (PMID 29899427)
- [6F peptide results in decreased lipid oxidation] which results in decreased abundance of Phospholipids metabolite, in Jejunum (PMID 29899427)
- 6F peptide results in increased negative regulation of cholesterol metabolic process, in Jejunum (PMID 29899427)
- [6F peptide results in increased negative regulation of cholesterol metabolic process] which results in decreased abundance of 25-hydroxycholesterol, in Jejunum (PMID 29899427)
- 6F peptide results in increased negative regulation of myeloid cell differentiation, in Jejunum, Intestinal Mucosa, Myeloid-Derived Suppressor Cells (PMID 29899427)
- 6F peptide results in increased negative regulation of myeloid cell differentiation, in Lung, Respiratory Mucosa, Myeloid-Derived Suppressor Cells (PMID 29899427)
- 6F peptide results in increased positive regulation of monocyte chemotaxis, in Jejunum, Intestinal Mucosa (PMID 29899427)
- 6F peptide results in increased positive regulation of monocyte chemotaxis, in Lung, Respiratory Mucosa (PMID 29899427)
